One subsystem of Recon 2, a genome-scale metabolic model of Homo sapiens, version 2.04: 13 reactions and 6 genes.

1. glutamine phosphoribosyldiphosphate amidotransferase, EC 2.4.2.14
   Water + 5-Phospho-alpha-D-ribose 1-diphosphate + L-glutamine -> L-glutamate(1-) + Diphosphate + 5-Phospho-beta-D-ribosylamine  (cytosol)
   Genes: PPAT
   Evidence: PMID 8106516, 8380692, 9108165

2. phosphoribosylglycinamide synthase, EC 6.3.4.13
   ATP + Glycine + 5-Phospho-beta-D-ribosylamine <-> ADP + proton + hydrogenphosphate + N1-(5-Phospho-D-ribosyl)glycinamide  (cytosol)
   Genes: (GART) or (GART)

3. phosphoribosylglycinamide formyltransferase, EC 2.1.2.2
   10-Formyltetrahydrofolate + N1-(5-Phospho-D-ribosyl)glycinamide <-> proton + 5,6,7,8-Tetrahydrofolate + N2-Formyl-N1-(5-phospho-D-ribosyl)glycinamide  (cytosol)
   Genes: (GART) or (GART)
   Evidence: PMID 12450384, 2183217, 9328467, 9473452

4. phosphoribosylformylglycinamidine synthase, EC 6.3.5.3
   Water + ATP + L-glutamine + N2-Formyl-N1-(5-phospho-D-ribosyl)glycinamide -> ADP + proton + hydrogenphosphate + L-glutamate(1-) + 2-(Formamido)-N1-(5-phospho-D-ribosyl)acetamidine  (cytosol)
   Genes: PFAS

5. 2-(Formamido)-N1-(5-phosphoribosyl)acetamidine cyclo-ligase (ADP-forming) Purine metabolism EC:6.3.3.1
   ATP + 2-(Formamido)-N1-(5-phospho-D-ribosyl)acetamidine <-> ADP + 2 proton + hydrogenphosphate + 5-amino-1-(5-phospho-D-ribosyl)imidazole  (cytosol)
   Genes: GART
   Evidence: PMID 4084560

6. phosphoribosylaminoimidazole carboxylase, EC 4.1.1.21
   carbon dioxide + 5-amino-1-(5-phospho-D-ribosyl)imidazole <-> proton + 5-amino-1-(5-phospho-D-ribosyl)imidazole-4-carboxylate  (cytosol)
   Genes: PAICS

7. phosphoribosylaminoimidazolesuccinocarboxamide synthase
   ATP + L-aspartate(1-) + 5-amino-1-(5-phospho-D-ribosyl)imidazole-4-carboxylate <-> ADP + proton + hydrogenphosphate + (S)-2-[5-Amino-1-(5-phospho-D-ribosyl)imidazole-4-carboxamido]succinate  (cytosol)
   Genes: PAICS

8. adenylosuccinate lyase, EC 4.3.2.2
   (S)-2-[5-Amino-1-(5-phospho-D-ribosyl)imidazole-4-carboxamido]succinate -> Fumarate + 5-Amino-1-(5-Phospho-D-ribosyl)imidazole-4-carboxamide  (cytosol)
   Genes: (ADSL) or (ADSL)
   Evidence: PMID 1302001, 2004782

9. phosphoribosylaminoimidazolecarboxamide formyltransferase, EC 2.1.2.3
   10-Formyltetrahydrofolate + 5-Amino-1-(5-Phospho-D-ribosyl)imidazole-4-carboxamide <-> 5-Formamido-1-(5-phospho-D-ribosyl)imidazole-4-carboxamide + 5,6,7,8-Tetrahydrofolate  (cytosol)
   Genes: ATIC
   Evidence: PMID 11948179, 14966129, 9378707

10. IMP cyclohydrolase, EC 3.5.4.10
   Water + IMP <-> 5-Formamido-1-(5-phospho-D-ribosyl)imidazole-4-carboxamide  (cytosol)
   Genes: ATIC
   Evidence: PMID 11948179, 14966129, 9378707

11. adenosine kinase
   Adenosine + GTP -> proton + AMP + GDP  (cytosol)
   Evidence: PMID 16816105, 17403938

12. adenosine kinase
   Adenosine + dGTP -> proton + AMP + dGDP  (cytosol)
   Evidence: PMID 16816105, 17403938

13. insosine kinase, EC 2.7.1.73
   ATP + Inosine -> ADP + proton + IMP  (cytosol)

Genes: ADSL, ATIC, PAICS, GART, PPAT, PFAS

Subsystem: Purine synthesis